EC 4.1.3.37: 1-deoxy-D-xylulose 5-phosphate synthase (BRENDA)
Class: Lyases > Carbon-carbon lyases > Oxo-acid-lyases
transferred to EC 2.2.1.7
Synonyms: 1-deoxyxylulose-5-phosphate synthase, DXP synthase, DXPS